Relations of Homo sapiens IDUA in Comparative Toxicogenomics Database, through Pathway Commons

IDUA controls production of glycosaminoglycan [PMID 11159948].
IDUA is affected by Selenium [PMID 19244175]; Vitamin E [PMID 19244175]; acrylamide [PMID 32763439]; aflatoxin B1 [PMID 30157460]; birabresib [PMID 35486664]; cadmium atom [PMID 35301059]; cisplatin [PMID 27392435]; cyclosporin A [PMID 20106945]; disodium selenite [PMID 18175754]; hydrogen peroxide [PMID 18951874]; lead(0) [PMID 28903495]; pesticide [PMID 30248838]; testosterone [PMID 33359661]; theophylline [PMID 18951874]; urethane [PMID 28818685]; valproic acid [PMID 29154799].